Pathway figure: S100A9/AMPK pathway on PM2
Paper: Effect of the S100A9/AMPK pathway on PM2.5-mediated mouse lung injury. Yunxia Li, et al. Iran J Basic Med Sci. 2025;28(1). PMC11771331, F6
Text mining of the figure suggests these Homo sapiens genes: S100A9, ATP8A2, PRKAA1, PRKAA2, PRKAB1, PRKAB2, PRKAG1, PRKAG2, PRKAG3, CPT1A, CPT2, CHPT1, CD36

Caption: Mechanism of S100A9/AMPK pathway on PM2.5-mediated lung tissue injury
